indole-3-ketol (cpd27285) in ModelSEED biochemistry

formula C10H9NO2, charge 0, mass 175.0; SMILES O=C(CO)c1c[nH]c2ccccc12; InChIKey IBLZDDPFMAFWKP-UHFFFAOYSA-N

Synonyms: 2-hydroxy-1-(1H-indol-3-yl)ethanone; 2-hydroxy-1-(indol-3-yl)ethanone

MetaCyc INDOLE-3-KETOL

Formed in:
- indole-3-glycol => 2 H+ + indole-3-ketol (rxn24078, EC 1.13.99.3)
- Acceptor + indole-3-glycol <=> Donor-H2 + indole-3-ketol (rxn45080)
- O2 + indole-3-glycol => H2O2 + indole-3-ketol (rxn57148)
Consumed in:
- NAD + indole-3-ketol <=> NADH + H+ + 3-indoleglyoxal (rxn24079, EC 1.1.1.1)